(3-amino-4-hydroxyphenyl)(methyl)arsinate (cpd46548) in ModelSEED biochemistry

formula C7H9AsNO3, charge -1, mass 230.075; SMILES C[As](=O)([O-])c1ccc(O)c(N)c1; InChIKey QFMOVHFZWAKKLG-UHFFFAOYSA-M

Synonyms: methyl-HAPA(V)

MetaCyc CPD-24368

Formed in:
- O2 + 2 (3-amino-4-hydroxyphenyl)(methyl)arsinous acid <=> 2 H+ + 2 (3-amino-4-hydroxyphenyl)(methyl)arsinate (rxn58983)
Consumed in:
- Acetyl-CoA + (3-amino-4-hydroxyphenyl)(methyl)arsinate <=> CoA + (3-acetamido-4-hydroxyphenyl)(methyl)arsinate (rxn60706)